Metabolic shifts in hypoxia: the role of Hif1 and miR-210 in reductive stress
Responses to Reductive Stress in the Cardiovascular System. Diane E. Handy, et al. Free Radic Biol Med. ;109:114-124. PMC5462861, F3

Metabolic shifts in hypoxia: the role of Hif1 and miR-210 in reductive stress. The Hif1 nuclear factor mediates the metabolic response to hypoxia. Hif1 upregulates genes involved in glucose uptake and glycolysis and decreases the entry of pyruvate into the citric acid cycle by the upregulation of pyruvate dehydrogenase kinase, a suppressor of pyruvate dehydrogenase. The Hif-mediated upregulation of miR-210 reinforces the decrease carbon flux through the TCA cycle and the reduction of oxidative phosphorylation under limited oxygen. miR-210 decreases the expression of the iron sulfur-cluster assembly enzyme (ISCU1/2) to suppress the synthesis of iron-sulfur clusters (FeS), decreasing the activity of enzymes such as aconitase, a TCA cycle enzyme. FeS clusters are also important for electron transfer in subunits of complex I, complex II, and complex III. Furthermore, miR-210 directly targets genes involved in the electron transport chain (ETC) complexes, such as NDUFA4, a complex I component; SDHD, a complex II subunit; and COX10, a complex IV component. Decreased complex I activity leads to accumulation of NADH. In addition, multiple pathways augment the electron flux from NADH to NADPH. Under hypoxia, compensatory pathways (such as glutamine utilization) lead to an increase in 2-oxoglutarate and its subsequent reduction to L(S)-2-hydroxyglutarate (L2HG) by malate dehydrogenase and other enzymes. Experimental evidence suggests that L2HG inhibits glycolysis and that the pentose phosphate pathway (PPP) is upregulated in hypoxia.
